Organism: Listeria innocua serovar 6a (strain ATCC BAA-680 / CLIP 11262)

Sub-pathway: AMP from IMP
Step 1 of 2: Adenylosuccinate synthetase, gene purA (lin0048), UniProt Q92FQ5, EC 6.3.4.4
  IMP + L-aspartate + GTP = N(6)-(1,2-dicarboxyethyl)-AMP + GDP + phosphate + 2 H(+) [RHEA:15753]
  Cofactors: Mg(2+)
  Location: Cytoplasm
  Evidence for the pathway: by sequence model

Pathway: AMP biosynthesis via de novo pathway (purine metabolism) in Listeria innocua serovar 6a (strain ATCC BAA-680 / CLIP 11262).
